Gene list: KEGG_ARGININE_AND_PROLINE_METABOLISM
Species: Arabidopsis thaliana
Database: PlantGSEA
Description: Arginine and proline metabolism
Collection: other

Genes (51):
ADC1, ADC2, ALDH12A1, ALDH2B4, ALDH2B7, ALDH3I1, ALDH7B4, ARGAH1, ASP1, ASP2, ASP3, ASP4, ASP5, AT1G44180, AT1G44820, AT1G51720, AT2G19940, AT2G37500, AT3G25570, AT3G28480, AT4G17830, AT4G24830, AT4G30910, AT5G10920, AT5G15950,
BUD2, DELTA-OAT, EMB1873, GDH1, GDH2, GDH3, GLN1.3, GLN1;4, GLN1;5, GS2, GSR 1, LAP1, NAGK, NAGS1, NOA1, OTC, P5CR, P5CS1, P5CS2, PIP, SAMDC, SPDS1, SPDS2, SPDS3, URE,
WIN1
